MNXR132033: exo-alpha-sialidase

Reaction: N-acetylneuraminate + beta-D-Galactosyl-1,4-N-acetyl-beta-D-glucosaminyl-1,2-alpha-D-mannosyl-1,3-beta-D-mannosyl-1,4-N-acetylglucosamin = alpha-N-Acetylneuraminyl-2,3-beta-D-galactosyl-1,4-N-acetyl-beta-D-glucosaminyl-1,2-alpha-D-mannosyl-1,3-beta-D-mannosyl-1,4-N-acetylglucosamin + H2O
Not balanced or not checked.
Compounds:
- N-acetylneuraminate (MNXM1106046; chebi:35418), C11H18NO9, charge -1, SMILES CC(=O)N[C@H]1[C@H]([C@H](O)[C@H](O)CO)OC(O)(C(=O)[O-])C[C@@H]1O
- beta-D-Galactosyl-1,4-N-acetyl-beta-D-glucosaminyl-1,2-alpha-D-mannosyl-1,3-beta-D-mannosyl-1,4-N-acetylglucosamin (MNXM164594; sabiorkM:28802)
- alpha-N-Acetylneuraminyl-2,3-beta-D-galactosyl-1,4-N-acetyl-beta-D-glucosaminyl-1,2-alpha-D-mannosyl-1,3-beta-D-mannosyl-1,4-N-acetylglucosamin (MNXM166978; sabiorkM:28803)
- H2O (WATER; mnx:WATER), H2O, charge 0, SMILES [H]O[H]
EC numbers: 3.2.1.18 (exo-alpha-sialidase)

The same reaction in each source database:
- SABIO-RK 13422: H2O + alpha-N-Acetylneuraminyl-2,3-beta-D-galactosyl-1,4-N-acetyl-beta-D-glucosaminyl-1,2-alpha-D-mannosyl-1,3-beta-D-mannosyl-1,4-N-acetylglucosamin = N-Acetylneuraminate + beta-D-Galactosyl-1,4-N-acetyl-beta-D-glucosaminyl-1,2-alpha-D-mannosyl-1,3-beta-D-mannosyl-1,4-N-acetylglucosamin
